Organism: Homo sapiens
Source: UniProt tissue, tissue

Members (50):
1. AK2, ARFRP1, ATP1B1, ATP2A3, CASP10, CRADD, CRIP3, CSMD1, CSMD2, CSMD3, CYP26C1, DDX6, DEDD2, ENTPD3, ENTPD6, EPAS1, FBXO31, GAS6, HDAC11, HDAC8, HERC5, IDO1, IL20, KCNS3, LMX1B, MTHFD1L, OASL, PIP4K2A, PIR, POMT2, PTH1R, PTTG1, RAD50, SLC39A1, SPAG1, SPHK2, SPTLC3, STC1, TBC1D3F, TBC1D4, TBCB, TBRG1, TCF20, TMCO1, TRIM47, UBE2V2, UBTD2, USP25, WBP1, ZNHIT2

Category: Most tissues